Crosstalk within the gut–liver–kidney axis under pathological conditions
Targeting gut–liver–kidney axis: microbiota-derived metabolites and therapeutic implications. Yufei Zhang, et al. Cell Commun Signal. 2026;24(NA). PMC12895596, F1

Crosstalk within the gut–liver–kidney axis under pathological conditions. Intestinal dysbiosis and barrier disruption facilitate translocation of gut-derived microbial products (including endotoxins and uremic precursors) into the portal circulation. These metabolites reach the liver, where they activate inflammatory signaling pathways, disrupt BAs homeostasis, and contribute to hepatic injury. Meanwhile, reduced levels of SCFAs exacerbate both hepatic and renal damage by impairing anti-inflammatory signaling. In particular, decreased activation of GPR43 in the kidney promotes inflammation and fibrosis, aggravating renal injury. Hepatic and renal dysfunction synergistically activate the RAAS, promoting the release of pro-inflammatory mediators such as angiotensin II (Ang II), which further aggravate organ injury. In parallel, microbially derived uremic toxins—such as IS, PCS, and TMAO—enter systemic circulation and contribute to renal inflammation, interstitial fibrosis, and a decline in glomerular filtration rate. Conversely, hepatic and renal dysfunction lead to systemic accumulation of uremic toxins, which in turn impair gut epithelial integrity and increase intestinal permeability. This establishes a self-perpetuating cycle linking gut barrier disruption, hepatic injury, and progressive renal dysfunction
